Compound: Saphenic acid
KEGG compound C12117

Properties:
  Formula: C15H12N2O3
  Exact mass: 268.0848
  Mol weight: 268.27

Cross-references:
  PubChem: 14264
  ChEBI: 182621 29676
  KNApSAcK: C00017629
  NIKKAJI: J152.383J
